Compound: (1'S,5'S)-Averufin
KEGG compound C20574

Properties:
- Formula: C20H16O7
- Exact mass: 368.0896
- Mol weight: 368.34

Reactions:
- 5'-Oxoaverantin <=> (1'S,5'S)-Averufin + H2O (R10475, EC 4.2.1.142)
- (1'S,5'S)-Averufin + NADPH + H+ + Oxygen <=> 1'-Hydroxyversicolorone + NADP+ + H2O (R10476)

Pathways:
- Aflatoxin biosynthesis (map00254)
- Metabolic pathways (map01100)
- Biosynthesis of secondary metabolites (map01110)

Modules:
- Aflatoxin biosynthesis, malonyl-CoA => aflatoxin B1 (M00937)

Cross-references:
- PubChem: 172232311
